MNXR114819: oxytetracycline,NADPH:oxygen oxidoreductase (11a-hydroxylating)

Reaction: 11a-hydroxy-oxytetracycline + NADP(+) + H2O = H(+) + O2 + NADPH + oxytetracycline
Mass and charge balanced.
Compounds:
- 11a-hydroxy-oxytetracycline (MNXM1094827; chebi:144646), C22H24N2O10, charge 0, SMILES C[NH+](C)[C@@H]1C([O-])=C(C(N)=O)C(=O)[C@@]2(O)C(=O)[C@@]3(O)C(=O)C4=C(C=CC=C4O)[C@@](C)(O)[C@H]3[C@H](O)[C@@H]12
- NADP(+) (MNXM5; chebi:58349), C21H25N7O17P3, charge -3, SMILES NC(=O)C1=CC=C[N+]([C@@H]2O[C@H](COP(=O)([O-])OP(=O)([O-])OC[C@H]3O[C@@H](N4C=NC5=C4N=CN=C5N)[C@H](OP(=O)([O-])[O-])[C@@H]3O)[C@@H](O)[C@H]2O)=C1
- H2O (WATER; mnx:WATER), H2O, charge 0, SMILES [H]O[H]
- H(+) (MNXM1; mnx:PROTON), H, charge 1, SMILES [H+]
- O2 (MNXM735438; chebi:15379), O2, charge 0, SMILES O=O
- NADPH (MNXM738702; chebi:57783), C21H26N7O17P3, charge -4, SMILES NC(=O)C1=CN([C@@H]2O[C@H](COP(=O)([O-])OP(=O)([O-])OC[C@H]3O[C@@H](N4C=NC5=C4N=CN=C5N)[C@H](OP(=O)([O-])[O-])[C@@H]3O)[C@@H](O)[C@H]2O)C=CC1
- oxytetracycline (MNXM741185; chebi:133011), C22H24N2O9, charge 0, SMILES C[NH+](C)[C@@H]1C([O-])=C(C(N)=O)C(=O)[C@@]2(O)C(O)=C3C(=O)C4=C(O)C=CC=C4[C@@](C)(O)[C@H]3[C@H](O)[C@@H]12
EC numbers: 1.14.13.231 (tetracycline 11a-monooxygenase)

The same reaction in each source database:
- KEGG R11525 (oxytetracycline,NADPH:oxygen oxidoreductase (11a-hydroxylating)): Oxytetracycline + NADPH + H+ + Oxygen <=> 11a-Hydroxyoxytetracycline + NADP+ + H2O
- Rhea 61452: oxytetracycline + NADPH + O2 + H(+) = 11a-hydroxy-oxytetracycline + NADP(+) + H2O
